Quantitative Profiling of DNA Damage and Apoptotic Pathways in UV Damaged Cells Using PTMScan Direct
PMC3565264

Candidate Homo sapiens genes, from OCR of the figure and alias matching: BLM, PCNA, RRAS, ATM, ATR, RADIL, NAPA, HP, METTL13, MAX
